MNXR185997: reaction in the MetaNetX namespace

Reaction: (Z)-1-(glutathion-S-yl)-N-hydroxy-omega-(methylsulfanyl)butan-1-imine (MNXM10224) + Flavin (MNXM729101) + 2 H2O (WATER) = glutathione (MNXM490899) + 4-Methylthiobutanaldoxime (MNXM722851) + Reduced flavin (MNXM728242) + O2 (MNXM735438)
Not balanced or not checked.
Compounds:
- (Z)-1-(glutathion-S-yl)-N-hydroxy-omega-(methylsulfanyl)butan-1-imine (MNXM10224; metacycM:CPD-12390), C15H25N4O7S2, charge -1, SMILES CSCCC/C(=N/O)SC[C@H](NC(=O)CC[C@H]([NH3+])C(=O)[O-])C(=O)NCC(=O)[O-]
- Flavin (MNXM729101; seedM:cpd11630), C12H9N4O2*, charge 0, SMILES [*]N1C2=CC(C)=C(C)C=C2N=C2C(=O)NC(=O)N=C21
- H2O (WATER; mnx:WATER), H2O, charge 0, SMILES [H]O[H]
- glutathione (MNXM490899; chebi:57925), C10H16N3O6S, charge -1, SMILES [NH3+][C@@H](CCC(=O)N[C@@H](CS)C(=O)NCC(=O)[O-])C(=O)[O-]
- 4-Methylthiobutanaldoxime (MNXM722851; keggC:C17241), C5H11NOS, charge 0, SMILES CSCCC/C=N/O
- Reduced flavin (MNXM728242; seedM:cpd21035), C12H11N4O2*, charge 0, SMILES [*]N1C2=CC(C)=C(C)C=C2NC2C(=O)NC(=O)N=C21
- O2 (MNXM735438; chebi:15379), O2, charge 0, SMILES O=O

The same reaction in each source database:
- ModelSEED rxn44911: O2 + GSH + 4-Methylthiobutanaldoxime + Reduced flavin = 2 H2O + H+ + Flavin + 4-methylthiobutylhydroximoyl-glutathione
